RHEA:43160: tRNA1(Val) (adenine(37)-N(6))-methyltransferase

Enzyme classification: EC 2.1.1.223, tRNA1(Val) (adenine(37)-N(6))-methyltransferase
Equation: adenosine(37) in tRNA1(Val) + S-adenosyl-L-methionine = N(6)-methyladenosine(37) in tRNA1(Val) + S-adenosyl-L-homocysteine + H(+)
Left side:
- adenosine(37) in tRNA1(Val): GENERIC:10369; reactive part AMP residue (CHEBI:74411, position 37)
- S-adenosyl-L-methionine [S-adenosyl-L-methionine zwitterion]: CHEBI:59789; formula C15H23N6O5S, charge 1; SMILES C[S+](CC[C@H]([NH3+])C(=O)[O-])C[C@H]1O[C@@H](n2cnc3c(N)ncnc32)[C@H](O)[C@@H]1O
Right side:
- N(6)-methyladenosine(37) in tRNA1(Val): GENERIC:10370; reactive part N(6)-methyladenosine 5'-phosphate residue (CHEBI:74449, position 37)
- S-adenosyl-L-homocysteine [S-adenosyl-L-homocysteine zwitterion]: CHEBI:57856; formula C14H20N6O5S, charge 0; SMILES Nc1ncnc2c1ncn2[C@@H]1O[C@H](CSCC[C@H]([NH3+])C(=O)[O-])[C@@H](O)[C@H]1O
- H(+) [hydron]: CHEBI:15378; formula H, charge 1; SMILES [H+]
Reaction SMILES (left to right): *O[C@H]1[C@@H](O)[C@H](N2C=NC3=C2N=CN=C3N)O[C@@H]1COP(*)(=O)[O-].C[S+](CC[C@H]([NH3+])C(=O)[O-])C[C@H]1O[C@@H](N2C=NC3=C2N=CN=C3N)[C@H](O)[C@@H]1O>>*O[C@H]1[C@@H](O)[C@H](N2C=NC3=C(NC)N=CN=C32)O[C@@H]1COP(*)(=O)[O-].NC1=NC=NC2=C1N=CN2[C@@H]1O[C@H](CSCC[C@H]([NH3+])C(=O)[O-])[C@@H](O)[C@H]1O.[H+]
Status: approved, chemically balanced.
Gene Ontology function: GO:7770054 tRNA(Val) (adenine(37)-N6)-methyltransferase activity
Cross-references: EcoCyc RXN-12480; MetaCyc RXN-12480

Enzymes curated in Swiss-Prot (128 proteins, 128 organisms):
- Escherichia coli (strain K12): yfiC, tRNA1(Val) (adenine(37)-N6)-methyltransferase (P31825; experimental; PMID:19383770)
- Actinobacillus pleuropneumoniae serotype 5b (strain L20): APL_1900, tRNA1(Val) (adenine(37)-N6)-methyltransferase (A3N3J4; by sequence model)
- Actinobacillus pleuropneumoniae serotype 7 (strain AP76): APP7_1987, tRNA1(Val) (adenine(37)-N6)-methyltransferase (B3H2W9; by sequence model)
- Actinobacillus succinogenes (strain ATCC 55618 / DSM 22257 / CCUG 43843 / 130Z): Asuc_0019, tRNA1(Val) (adenine(37)-N6)-methyltransferase (A6VKA4; by sequence model)
- Aeromonas hydrophila subsp. hydrophila (strain ATCC 7966 / DSM 30187 / BCRC 13018 / CCUG 14551 / JCM 1027 / KCTC 2358 / NCIMB 9240 / NCTC 8049): AHA_3669, tRNA1(Val) (adenine(37)-N6)-methyltransferase (A0KPC4; by sequence model)
- Aeromonas salmonicida (strain A449): ASA_3636, tRNA1(Val) (adenine(37)-N6)-methyltransferase (A4SRS5; by sequence model)
- Aggregatibacter aphrophilus (strain NJ8700) (Haemophilus aphrophilus): NT05HA_1847, tRNA1(Val) (adenine(37)-N6)-methyltransferase (C6AQR4; by sequence model)
- Aliivibrio fischeri (strain ATCC 700601 / ES114) (Vibrio fischeri): VF_0445, tRNA1(Val) (adenine(37)-N6)-methyltransferase (Q5E7Q6; by sequence model)
- Aliivibrio fischeri (strain MJ11) (Vibrio fischeri): VFMJ11_0445, tRNA1(Val) (adenine(37)-N6)-methyltransferase (B5F9T8; by sequence model)
- Aliivibrio salmonicida (strain LFI1238) (Vibrio salmonicida (strain LFI1238)): VSAL_I0559, tRNA1(Val) (adenine(37)-N6)-methyltransferase (B6EMW5; by sequence model)
- Bacteroides fragilis (strain ATCC 25285 / DSM 2151 / CCUG 4856 / JCM 11019 / LMG 10263 / NCTC 9343 / Onslow / VPI 2553 / EN-2): BF2394, tRNA1(Val) (adenine(37)-N6)-methyltransferase (Q5LCS1; by sequence model)
- Bacteroides fragilis (strain YCH46): BF2305, tRNA1(Val) (adenine(37)-N6)-methyltransferase (Q64TX7; by sequence model)
- Bacteroides thetaiotaomicron (strain ATCC 29148 / DSM 2079 / JCM 5827 / CCUG 10774 / NCTC 10582 / VPI-5482 / E50): BT_0838, tRNA1(Val) (adenine(37)-N6)-methyltransferase (Q8A9H7; by sequence model)
- Christiangramia forsetii (strain DSM 17595 / CGMCC 1.15422 / KT0803) (Gramella forsetii): GFO_0132, tRNA1(Val) (adenine(37)-N6)-methyltransferase (A0LXM6; by sequence model)
- Citrobacter koseri (strain ATCC BAA-895 / CDC 4225-83 / SGSC4696): CKO_00207, tRNA1(Val) (adenine(37)-N6)-methyltransferase (A8AD10; by sequence model)
- Cronobacter sakazakii (strain ATCC BAA-894) (Enterobacter sakazakii): ESA_00683, tRNA1(Val) (adenine(37)-N6)-methyltransferase (A7MH06; by sequence model)
- Cytophaga hutchinsonii (strain ATCC 33406 / DSM 1761 / CIP 103989 / NBRC 15051 / NCIMB 9469 / D465): CHU_2705, tRNA1(Val) (adenine(37)-N6)-methyltransferase (Q11RK8; by sequence model)
- Dickeya chrysanthemi (strain Ech1591) (Dickeya zeae (strain Ech1591)): Dd1591_1060, tRNA1(Val) (adenine(37)-N6)-methyltransferase (C6CNL2; by sequence model)
- Dyadobacter fermentans (strain ATCC 700827 / DSM 18053 / CIP 107007 / KCTC 52180 / NS114): Dfer_5119, tRNA1(Val) (adenine(37)-N6)-methyltransferase (C6VS84; by sequence model)
- Edwardsiella ictaluri (strain 93-146): NT01EI_3041, tRNA1(Val) (adenine(37)-N6)-methyltransferase (C5BAI6; by sequence model)
- Enterobacter sp. (strain 638): Ent638_3062, tRNA1(Val) (adenine(37)-N6)-methyltransferase (A4WDE6; by sequence model)
- Erwinia tasmaniensis (strain DSM 17950 / CFBP 7177 / CIP 109463 / NCPPB 4357 / Et1/99): ETA_09820, tRNA1(Val) (adenine(37)-N6)-methyltransferase (B2VI36; by sequence model)
- Escherichia coli (strain 55989 / EAEC): yfiC, tRNA1(Val) (adenine(37)-N6)-methyltransferase (B7LDG8; by sequence model)
- Escherichia coli (strain ATCC 8739 / DSM 1576 / NBRC 3972 / NCIMB 8545 / WDCM 00012 / Crooks): yfiC, tRNA1(Val) (adenine(37)-N6)-methyltransferase (B1IVQ2; by sequence model)
- Escherichia coli (strain B / BL21-DE3): yfiC, tRNA1(Val) (adenine(37)-N6)-methyltransferase (C5W7S9; by sequence model)
- Escherichia coli (strain B / REL606): yfiC, tRNA1(Val) (adenine(37)-N6)-methyltransferase (C6UBI3; by sequence model)
- Escherichia coli (strain K12 / DH10B): yfiC, tRNA1(Val) (adenine(37)-N6)-methyltransferase (B1XBQ2; by sequence model)
- Escherichia coli (strain K12 / MC4100 / BW2952): yfiC, tRNA1(Val) (adenine(37)-N6)-methyltransferase (C4ZYJ8; by sequence model)
- Escherichia coli (strain SE11): yfiC, tRNA1(Val) (adenine(37)-N6)-methyltransferase (B6I5E9; by sequence model)
- Escherichia coli (strain SMS-3-5 / SECEC): yfiC, tRNA1(Val) (adenine(37)-N6)-methyltransferase (B1LP88; by sequence model)
- Escherichia coli (strain UTI89 / UPEC): yfiC, tRNA1(Val) (adenine(37)-N6)-methyltransferase (Q1R8F7; by sequence model)
- Escherichia coli O127:H6 (strain E2348/69 / EPEC): yfiC, tRNA1(Val) (adenine(37)-N6)-methyltransferase (B7UH15; by sequence model)
- Escherichia coli O139:H28 (strain E24377A / ETEC): yfiC, tRNA1(Val) (adenine(37)-N6)-methyltransferase (A7ZQ20; by sequence model)
- Escherichia coli O157:H7: yfiC, tRNA1(Val) (adenine(37)-N6)-methyltransferase (Q8XA22; by sequence model)
- Escherichia coli O157:H7 (strain EC4115 / EHEC): yfiC, tRNA1(Val) (adenine(37)-N6)-methyltransferase (B5Z149; by sequence model)
- Escherichia coli O157:H7 (strain TW14359 / EHEC): yfiC, tRNA1(Val) (adenine(37)-N6)-methyltransferase (C6UQY1; by sequence model)
- Escherichia coli O17:K52:H18 (strain UMN026 / ExPEC): yfiC, tRNA1(Val) (adenine(37)-N6)-methyltransferase (B7N6G4; by sequence model)
- Escherichia coli O1:K1 / APEC: yfiC, tRNA1(Val) (adenine(37)-N6)-methyltransferase (A1AEA5; by sequence model)
- Escherichia coli O45:K1 (strain S88 / ExPEC): yfiC, tRNA1(Val) (adenine(37)-N6)-methyltransferase (B7MIR0; by sequence model)
- Escherichia coli O6:H1 (strain CFT073 / ATCC 700928 / UPEC): yfiC, tRNA1(Val) (adenine(37)-N6)-methyltransferase (Q8FF14; by sequence model)
- Escherichia coli O6:K15:H31 (strain 536 / UPEC): yfiC, tRNA1(Val) (adenine(37)-N6)-methyltransferase (Q0TER3; by sequence model)
- Escherichia coli O7:K1 (strain IAI39 / ExPEC): yfiC, tRNA1(Val) (adenine(37)-N6)-methyltransferase (B7NRM8; by sequence model)
- Escherichia coli O8 (strain IAI1): yfiC, tRNA1(Val) (adenine(37)-N6)-methyltransferase (B7M8I9; by sequence model)
- Escherichia coli O81 (strain ED1a): yfiC, tRNA1(Val) (adenine(37)-N6)-methyltransferase (B7MYK8; by sequence model)
- Escherichia coli O9:H4 (strain HS): yfiC, tRNA1(Val) (adenine(37)-N6)-methyltransferase (A8A386; by sequence model)
- Escherichia fergusonii (strain ATCC 35469 / DSM 13698 / CCUG 18766 / IAM 14443 / JCM 21226 / LMG 7866 / NBRC 102419 / NCTC 12128 / CDC 0568-73): yfiC, tRNA1(Val) (adenine(37)-N6)-methyltransferase (B7LUY9; by sequence model)
- Flavobacteriaceae bacterium (strain 3519-10): FIC_02159, tRNA1(Val) (adenine(37)-N6)-methyltransferase (C6X2D2; by sequence model)
- Flavobacterium johnsoniae (strain ATCC 17061 / DSM 2064 / JCM 8514 / BCRC 14874 / CCUG 350202 / NBRC 14942 / NCIMB 11054 / UW101) (Cytophaga johnsonae): Fjoh_1299, tRNA1(Val) (adenine(37)-N6)-methyltransferase (A5FKD7; by sequence model)
- Flavobacterium psychrophilum (strain ATCC 49511 / DSM 21280 / CIP 103535 / JIP02/86): FP0346, tRNA1(Val) (adenine(37)-N6)-methyltransferase (A6GWI6; by sequence model)
- Glaesserella parasuis serovar 5 (strain SH0165) (Haemophilus parasuis): HAPS_1234, tRNA1(Val) (adenine(37)-N6)-methyltransferase (B8F678; by sequence model)
- Haemophilus influenzae (strain 86-028NP): NTHI0547, tRNA1(Val) (adenine(37)-N6)-methyltransferase (Q4QNC1; by sequence model)
- Haemophilus influenzae (strain ATCC 51907 / DSM 11121 / KW20 / Rd): HI_0423, tRNA1(Val) (adenine(37)-N6)-methyltransferase (P44702)
- Haemophilus influenzae (strain PittEE): CGSHiEE_00885, tRNA1(Val) (adenine(37)-N6)-methyltransferase (A5UA66; by sequence model)
- Haemophilus influenzae (strain PittGG): CGSHiGG_05325, tRNA1(Val) (adenine(37)-N6)-methyltransferase (A5UGT6; by sequence model)
- Histophilus somni (strain 129Pt) (Haemophilus somnus): HS_1296, tRNA1(Val) (adenine(37)-N6)-methyltransferase (Q0I4T7; by sequence model)
- Histophilus somni (strain 2336) (Haemophilus somnus): HSM_0322, tRNA1(Val) (adenine(37)-N6)-methyltransferase (B0UWL8; by sequence model)
- Klebsiella pneumoniae subsp. pneumoniae (strain ATCC 700721 / MGH 78578): KPN78578_28490, tRNA1(Val) (adenine(37)-N6)-methyltransferase (A6TCI9; by sequence model)
- Klebsiella variicola (strain 342) (Klebsiella pneumoniae): KPK_1222, tRNA1(Val) (adenine(37)-N6)-methyltransferase (B5XNG1; by sequence model)
- Mannheimia succiniciproducens (strain KCTC 0769BP / MBEL55E): MS0203, tRNA1(Val) (adenine(37)-N6)-methyltransferase (Q65W50; by sequence model)
- Musicola paradisiaca (strain Ech703) (Dickeya paradisiaca) (Dickeya dadantii): Dd703_2793, tRNA1(Val) (adenine(37)-N6)-methyltransferase (C6CB42; by sequence model)
- Parabacteroides distasonis (strain ATCC 8503 / DSM 20701 / CIP 104284 / JCM 5825 / NCTC 11152): BDI_1875, tRNA1(Val) (adenine(37)-N6)-methyltransferase (A6LD46; by sequence model)
- Pasteurella multocida (strain Pm70): PM1839, tRNA1(Val) (adenine(37)-N6)-methyltransferase (Q9CJZ9; by sequence model)
- Pectobacterium atrosepticum (strain SCRI 1043 / ATCC BAA-672) (Erwinia carotovora subsp. atroseptica): ECA3286, tRNA1(Val) (adenine(37)-N6)-methyltransferase (Q6D211; by sequence model)
- Pectobacterium carotovorum subsp. carotovorum (strain PC1): PC1_3079, tRNA1(Val) (adenine(37)-N6)-methyltransferase (C6DC08; by sequence model)
- Pedobacter heparinus (strain ATCC 13125 / DSM 2366 / CIP 104194 / JCM 7457 / NBRC 12017 / NCIMB 9290 / NRRL B-14731 / HIM 762-3): Phep_2972, tRNA1(Val) (adenine(37)-N6)-methyltransferase (C6Y2G0; by sequence model)
- Phocaeicola vulgatus (strain ATCC 8482 / DSM 1447 / JCM 5826 / CCUG 4940 / NBRC 14291 / NCTC 11154) (Bacteroides vulgatus): BVU_3164, tRNA1(Val) (adenine(37)-N6)-methyltransferase (A6L532; by sequence model)
- Photobacterium profundum (strain SS9): PBPRA0563, tRNA1(Val) (adenine(37)-N6)-methyltransferase (Q6LUN9; by sequence model)
- Photorhabdus laumondii subsp. laumondii (strain DSM 15139 / CIP 105565 / TT01) (Photorhabdus luminescens subsp. laumondii): plu3348, tRNA1(Val) (adenine(37)-N6)-methyltransferase (Q7N1W7; by sequence model)
- Porphyromonas gingivalis (strain ATCC 33277 / DSM 20709 / CIP 103683 / JCM 12257 / NCTC 11834 / 2561): PGN_1201, tRNA1(Val) (adenine(37)-N6)-methyltransferase (B2RK25; by sequence model)
- Porphyromonas gingivalis (strain ATCC BAA-308 / W83): PG_1104, tRNA1(Val) (adenine(37)-N6)-methyltransferase (Q7MVG0; by sequence model)
- Proteus mirabilis (strain HI4320): PMI1896, tRNA1(Val) (adenine(37)-N6)-methyltransferase (B4F055; by sequence model)
- Pseudoalteromonas atlantica (strain T6c / ATCC BAA-1087): Patl_3970, tRNA1(Val) (adenine(37)-N6)-methyltransferase (Q15NR8; by sequence model)
- Pseudoalteromonas translucida (strain TAC 125): PSHAa0511, tRNA1(Val) (adenine(37)-N6)-methyltransferase (Q3IG80; by sequence model)
- Salmonella arizonae (strain ATCC BAA-731 / CDC346-86 / RSK2980): yfiC, tRNA1(Val) (adenine(37)-N6)-methyltransferase (A9MGW2; by sequence model)
- Salmonella choleraesuis (strain SC-B67): yfiC, tRNA1(Val) (adenine(37)-N6)-methyltransferase (Q57L59; by sequence model)
- Salmonella enteritidis PT4 (strain P125109): yfiC, tRNA1(Val) (adenine(37)-N6)-methyltransferase (B5QTV6; by sequence model)
- Salmonella gallinarum (strain 287/91 / NCTC 13346): yfiC, tRNA1(Val) (adenine(37)-N6)-methyltransferase (B5RD57; by sequence model)
- Salmonella paratyphi A (strain AKU_12601): yfiC, tRNA1(Val) (adenine(37)-N6)-methyltransferase (B5BAS2; by sequence model)
- Salmonella paratyphi A (strain ATCC 9150 / SARB42): yfiC, tRNA1(Val) (adenine(37)-N6)-methyltransferase (Q5PNB8; by sequence model)
- Salmonella paratyphi B (strain ATCC BAA-1250 / SPB7): yfiC, tRNA1(Val) (adenine(37)-N6)-methyltransferase (A9N0W9; by sequence model)
- Salmonella paratyphi C (strain RKS4594): yfiC, tRNA1(Val) (adenine(37)-N6)-methyltransferase (C0PVY6; by sequence model)
- Salmonella typhi: yfiC, tRNA1(Val) (adenine(37)-N6)-methyltransferase (Q8Z4J9; by sequence model)
- Salmonella typhimurium (strain LT2 / SGSC1412 / ATCC 700720): yfiC, tRNA1(Val) (adenine(37)-N6)-methyltransferase (Q8ZMX8; by sequence model)
- Serratia proteamaculans (strain 568): Spro_3678, tRNA1(Val) (adenine(37)-N6)-methyltransferase (A8GI34; by sequence model)
- Shewanella amazonensis (strain ATCC BAA-1098 / SB2B): Sama_2741, tRNA1(Val) (adenine(37)-N6)-methyltransferase (A1S987; by sequence model)
- Shewanella baltica (strain OS155 / ATCC BAA-1091): Sbal_0841, tRNA1(Val) (adenine(37)-N6)-methyltransferase (A3D0V3; by sequence model)
- Shewanella baltica (strain OS185): Shew185_3526, tRNA1(Val) (adenine(37)-N6)-methyltransferase (A6WS64; by sequence model)
- Shewanella baltica (strain OS195): Sbal195_3645, tRNA1(Val) (adenine(37)-N6)-methyltransferase (A9L1L1; by sequence model)
- Shewanella baltica (strain OS223): Sbal223_3451, tRNA1(Val) (adenine(37)-N6)-methyltransferase (B8E5T2; by sequence model)
- Shewanella denitrificans (strain OS217 / ATCC BAA-1090 / DSM 15013): Sden_0745, tRNA1(Val) (adenine(37)-N6)-methyltransferase (Q12R91; by sequence model)
- Shewanella frigidimarina (strain NCIMB 400): Sfri_0661, tRNA1(Val) (adenine(37)-N6)-methyltransferase (Q087P4; by sequence model)
- Shewanella halifaxensis (strain HAW-EB4): Shal_0858, tRNA1(Val) (adenine(37)-N6)-methyltransferase (B0TUD3; by sequence model)
- Shewanella loihica (strain ATCC BAA-1088 / PV-4): Shew_0768, tRNA1(Val) (adenine(37)-N6)-methyltransferase (A3QAZ2; by sequence model)
- Shewanella oneidensis (strain ATCC 700550 / JCM 31522 / CIP 106686 / LMG 19005 / NCIMB 14063 / MR-1): SO_0948, tRNA1(Val) (adenine(37)-N6)-methyltransferase (Q8EI95; by sequence model)
- Shewanella pealeana (strain ATCC 700345 / ANG-SQ1): Spea_0803, tRNA1(Val) (adenine(37)-N6)-methyltransferase (A8H0P3; by sequence model)
- Shewanella piezotolerans (strain WP3 / JCM 13877): swp_4230, tRNA1(Val) (adenine(37)-N6)-methyltransferase (B8CU29; by sequence model)
- Shewanella putrefaciens (strain CN-32 / ATCC BAA-453): Sputcn32_0888, tRNA1(Val) (adenine(37)-N6)-methyltransferase (A4Y3T4; by sequence model)
- Shewanella sediminis (strain HAW-EB3): Ssed_0891, tRNA1(Val) (adenine(37)-N6)-methyltransferase (A8FRM9; by sequence model)
- Shewanella sp. (strain ANA-3): Shewana3_3333, tRNA1(Val) (adenine(37)-N6)-methyltransferase (A0L0I8; by sequence model)
- Shewanella sp. (strain MR-4): Shewmr4_0793, tRNA1(Val) (adenine(37)-N6)-methyltransferase (Q0HM44; by sequence model)
- Shewanella sp. (strain MR-7): Shewmr7_3230, tRNA1(Val) (adenine(37)-N6)-methyltransferase (Q0HRP2; by sequence model)
- Shewanella sp. (strain W3-18-1): Sputw3181_3285, tRNA1(Val) (adenine(37)-N6)-methyltransferase (A1RN54; by sequence model)
- Shewanella woodyi (strain ATCC 51908 / MS32): Swoo_0893, tRNA1(Val) (adenine(37)-N6)-methyltransferase (B1KF36; by sequence model)
- Shigella boydii serotype 18 (strain CDC 3083-94 / BS512): yfiC, tRNA1(Val) (adenine(37)-N6)-methyltransferase (B2TYI8; by sequence model)
- Shigella boydii serotype 4 (strain Sb227): yfiC, tRNA1(Val) (adenine(37)-N6)-methyltransferase (Q31XR1; by sequence model)
- Shigella dysenteriae serotype 1 (strain Sd197): yfiC, tRNA1(Val) (adenine(37)-N6)-methyltransferase (Q32CU6; by sequence model)
- Shigella flexneri: yfiC, tRNA1(Val) (adenine(37)-N6)-methyltransferase (Q83QI2; by sequence model)
- Shigella flexneri serotype 5b (strain 8401): yfiC, tRNA1(Val) (adenine(37)-N6)-methyltransferase (Q0T1T1; by sequence model)
- Shigella sonnei (strain Ss046): yfiC, tRNA1(Val) (adenine(37)-N6)-methyltransferase (Q3YYU0; by sequence model)
- Tolumonas auensis (strain DSM 9187 / NBRC 110442 / TA 4): Tola_0970, tRNA1(Val) (adenine(37)-N6)-methyltransferase (C4LCN4; by sequence model)
- Trichodesmium erythraeum (strain IMS101): Tery_0325, tRNA1(Val) (adenine(37)-N6)-methyltransferase (Q119M4; by sequence model)
- Vibrio atlanticus (strain LGP32) (Vibrio splendidus (strain Mel32)): VS_0507, tRNA1(Val) (adenine(37)-N6)-methyltransferase (B7VJ58; by sequence model)
- Vibrio campbellii (strain ATCC BAA-1116): VIBHAR_00953, tRNA1(Val) (adenine(37)-N6)-methyltransferase (A7MXM2; by sequence model)
- Vibrio cholerae serotype O1 (strain ATCC 39315 / El Tor Inaba N16961): VC_0661, tRNA1(Val) (adenine(37)-N6)-methyltransferase (Q9KU62; by sequence model)
- Vibrio cholerae serotype O1 (strain M66-2): VCM66_0619, tRNA1(Val) (adenine(37)-N6)-methyltransferase (C3LSR6; by sequence model)
- Vibrio parahaemolyticus serotype O3:K6 (strain RIMD 2210633): VP0506, tRNA1(Val) (adenine(37)-N6)-methyltransferase (Q87SB8; by sequence model)
- Vibrio vulnificus (strain CMCP6): VV1_0533, tRNA1(Val) (adenine(37)-N6)-methyltransferase (Q8DEQ3; by sequence model)
- Vibrio vulnificus (strain YJ016): VV0662, tRNA1(Val) (adenine(37)-N6)-methyltransferase (Q7MNQ4; by sequence model)
- Yersinia enterocolitica serotype O:8 / biotype 1B (strain NCTC 13174 / 8081): YE1008, tRNA1(Val) (adenine(37)-N6)-methyltransferase (A1JKJ4; by sequence model)
- Yersinia pestis: YPO2709, tRNA1(Val) (adenine(37)-N6)-methyltransferase (Q74SR9; by sequence model)
- Yersinia pestis (strain Pestoides F): YPDSF_1562, tRNA1(Val) (adenine(37)-N6)-methyltransferase (A4TKY7; by sequence model)
- Yersinia pestis bv. Antiqua (strain Angola): YpAngola_A3602, tRNA1(Val) (adenine(37)-N6)-methyltransferase (A9R3Z3; by sequence model)
- Yersinia pestis bv. Antiqua (strain Antiqua): YPA_2443, tRNA1(Val) (adenine(37)-N6)-methyltransferase (Q1C564; by sequence model)
- Yersinia pestis bv. Antiqua (strain Nepal516): YPN_1197, tRNA1(Val) (adenine(37)-N6)-methyltransferase (Q1CKF3; by sequence model)
- Yersinia pseudotuberculosis serotype I (strain IP32953): YPTB2899, tRNA1(Val) (adenine(37)-N6)-methyltransferase (Q667U2; by sequence model)
- Yersinia pseudotuberculosis serotype IB (strain PB1/+): YPTS_3010, tRNA1(Val) (adenine(37)-N6)-methyltransferase (B2KA56; by sequence model)
- Yersinia pseudotuberculosis serotype O:1b (strain IP 31758): YpsIP31758_1127, tRNA1(Val) (adenine(37)-N6)-methyltransferase (A7FFT0; by sequence model)
- Yersinia pseudotuberculosis serotype O:3 (strain YPIII): YPK_1180, tRNA1(Val) (adenine(37)-N6)-methyltransferase (B1JRB8; by sequence model)

Literature: PMID:19383770
